hanpo-GEM: Phenylalanine, tyrosine and tryptophan biosynthesis
Organism: Ogataea polymorpha
31 reactions and 21 genes.

reaction | equation | compartment | EC | gene rule | PMID
2-deoxy-D-arabino-heptulosonate 7-phosphate synthetase | D-erythrose 4-phosphate + H2O + phosphoenolpyruvate -> 7-phospho-2-dehydro-3-deoxy-D-arabino-heptonic acid + phosphate | mitochondrion | 2.5.1.54 | Hanpo2_50451 or Hanpo2_82913 | -
3-deoxy-D-arabino-heptulosonate 7-phosphate synthetase | D-erythrose 4-phosphate + H2O + phosphoenolpyruvate -> 7-phospho-2-dehydro-3-deoxy-D-arabino-heptonic acid + phosphate | cytoplasm | 2.5.1.54 | Hanpo2_50451 or Hanpo2_82913 | 2880280
3-dehydroquinate synthase | 7-phospho-2-dehydro-3-deoxy-D-arabino-heptonic acid -> 3-dehydroquinate + phosphate | cytoplasm | 1.1.1.25, 2.5.1.19, 2.7.1.71, 4.2.1.10, 4.2.3.4 | Hanpo2_15984 | 6355828
3-dehydroquinate dehydratase | 3-dehydroquinate -> 3-dehydroshikimate + H2O | cytoplasm | 1.1.1.25, 2.5.1.19, 2.7.1.71, 4.2.1.10, 4.2.3.4 | Hanpo2_15984 | -
shikimate dehydrogenase | 3-dehydroshikimate + H+ + NADPH -> NADP(+) + shikimate | cytoplasm | 1.1.1.25, 2.5.1.19, 2.7.1.71, 4.2.1.10, 4.2.3.4 | Hanpo2_15984 | 6355828
prephenate dehydrogenase (NADP) | NADP(+) + prephenate -> 3-(4-hydroxyphenyl)pyruvate + CO2 + NADPH | cytoplasm | 1.3.1.13 | Hanpo2_82973 | 2697638
tyrosine transaminase | 3-(4-hydroxyphenyl)pyruvate + L-glutamate <-> 2-oxoglutarate + L-tyrosine | cytoplasm | 2.6.1.39, 2.6.1.57 | Hanpo2_17449 or Hanpo2_98096 or OLD_rhto_RHTO_01136 | 9491082, 9491083
2-aminoadipate transaminase | 2-oxoadipic acid + L-glutamate <-> 2-oxoglutarate + L-2-aminoadipate | cytoplasm | 2.6.1.39, 2.6.1.57, 2.6.1.7 | Hanpo2_100208 or Hanpo2_15646 or Hanpo2_17449 or Hanpo2_81781 or Hanpo2_98096 | 10714900, 19342587
aspartate transaminase | 2-oxoglutarate + L-aspartate <-> L-glutamate + oxaloacetate | cytoplasm | 2.6.1.1 | Hanpo2_15884 or Hanpo2_96725 | 1859361
histidinol-phosphate transaminase | 3-(imidazol-4-yl)-2-oxopropyl dihydrogen phosphate + L-glutamate -> 2-oxoglutarate + L-histidinol phosphate | cytoplasm | 2.6.1.9 | Hanpo2_102119 | -
L-erythro-4-hydroxyglutamate:2-oxoglutarate aminotransferase | 2-oxoglutarate + erythro-4-hydroxy-L-glutamic acid -> 4-hydroxy-2-oxoglutarate + L-glutamate | cytoplasm | 2.6.1.1 | Hanpo2_15884 or Hanpo2_96725 | -
phenylalanine transaminase | 2-oxoglutarate + L-phenylalanine <-> keto-phenylpyruvate + L-glutamate | cytoplasm | 2.6.1.39, 2.6.1.57 | Hanpo2_17449 or Hanpo2_98096 or OLD_rhto_RHTO_01136 | 9491082, 9491083
phenylalanine transaminase | L-phenylalanine + pyruvate <-> keto-phenylpyruvate + L-alanine | cytoplasm | 2.6.1.57, 2.6.1.7 | Hanpo2_17449 | 9491082, 9491083
tryptophan transaminase | keto-phenylpyruvate + L-tryptophan -> indole-3-pyruvate + L-phenylalanine | cytoplasm | 2.6.1.57, 2.6.1.7 | Hanpo2_17449 | 9491082, 9491083
tyrosine transaminase | 3-(4-hydroxyphenyl)pyruvate + L-alanine <-> L-tyrosine + pyruvate | cytoplasm | 2.6.1.57, 2.6.1.7 | Hanpo2_17449 | 9491082, 9491083
tryptophan transaminase | 2-oxoglutarate + L-tryptophan -> indole-3-pyruvate + L-glutamate | cytoplasm | 2.6.1.39, 2.6.1.57 | Hanpo2_17449 or Hanpo2_98096 or OLD_rhto_RHTO_01136 | 9491082, 9491083
shikimate kinase | ATP + shikimate -> 3-phosphoshikimic acid + ADP + H+ | cytoplasm | 1.1.1.25, 2.5.1.19, 2.7.1.71, 4.2.1.10, 4.2.3.4 | Hanpo2_15984 | 6355828
3-phosphoshikimate 1-carboxyvinyltransferase | 3-phosphoshikimic acid + phosphoenolpyruvate -> 5-O-(1-carboxyvinyl)-3-phosphoshikimic acid + phosphate | cytoplasm | 1.1.1.25, 2.5.1.19, 2.7.1.71, 4.2.1.10, 4.2.3.4 | Hanpo2_15984 | 6355828
chorismate synthase | 5-O-(1-carboxyvinyl)-3-phosphoshikimic acid -> chorismate + phosphate | cytoplasm | 4.2.3.5 | Hanpo2_48315 | 8971708
anthranilate synthase | chorismate + L-glutamine -> anthranilate + H+ + L-glutamate + pyruvate | cytoplasm | 4.1.3.27 | Hanpo2_17033 and Hanpo2_16316 | 8001582
anthranilate phosphoribosyltransferase | anthranilate + PRPP -> diphosphate + N-(5-phospho-beta-D-ribosyl)anthranilate | cytoplasm | 2.4.2.18 | Hanpo2_77840 | -
phosphoribosylanthranilate isomerase | N-(5-phospho-beta-D-ribosyl)anthranilate -> 1-(2-carboxyphenylamino)-1-deoxy-D-ribulose 5-phosphate | cytoplasm | 5.3.1.24 | Hanpo2_81232 | 348687
indole-3-glycerol-phosphate synthase | 1-(2-carboxyphenylamino)-1-deoxy-D-ribulose 5-phosphate + H+ -> 1-C-(indol-3-yl)glycerol 3-phosphate + CO2 + H2O | cytoplasm | 4.1.1.48, 4.1.3.27 | Hanpo2_16316 | 6323449
tryptophan synthase (indoleglycerol phosphate) | 1-C-(indol-3-yl)glycerol 3-phosphate + L-serine -> glyceraldehyde 3-phosphate + H2O + L-tryptophan | cytoplasm | 4.2.1.20 | Hanpo2_17363 | 6342605
chorismate mutase | chorismate -> prephenate | cytoplasm | 5.4.99.5 | Hanpo2_16504 | 3027508
prephenate dehydratase | H+ + prephenate -> CO2 + H2O + keto-phenylpyruvate | cytoplasm | 4.2.1.51 | PHA2 | 7502583
aspartate transaminase | L-glutamate + oxaloacetate -> 2-oxoglutarate + L-aspartate | mitochondrion | 2.6.1.1 | Hanpo2_15884 or Hanpo2_96725 | 1482685
L-erythro-4-hydroxyglutamate:2-oxoglutarate aminotransferase | 2-oxoglutarate + erythro-4-hydroxy-L-glutamic acid -> 4-hydroxy-2-oxoglutarate + L-glutamate | mitochondrion | 2.6.1.1 | Hanpo2_15884 or Hanpo2_96725 | -
aspartate transaminase | 2-oxoglutarate + L-aspartate <-> L-glutamate + oxaloacetate | peroxisome | 2.6.1.1 | Hanpo2_15884 or Hanpo2_96725 | 9288922
tyrosine transaminase | 3-(4-hydroxyphenyl)pyruvate + L-glutamate -> 2-oxoglutarate + L-tyrosine | peroxisome | 2.6.1.1 | Hanpo2_15884 or Hanpo2_96725 | -
L-erythro-4-hydroxyglutamate:2-oxoglutarate aminotransferase | 2-oxoglutarate + erythro-4-hydroxy-L-glutamic acid -> 4-hydroxy-2-oxoglutarate + L-glutamate | peroxisome | 2.6.1.1 | Hanpo2_15884 or Hanpo2_96725 | -